Equation: 3-ADP-2-phosphoglycerate + H2O = 3-ADP-glycerate + phosphate
Left side:
- 3-ADP-2-phosphoglycerate [3-ADP-2-phosphoglycerate(5−)]: CHEBI:58381; formula C13H15N5O16P3, charge -5; SMILES Nc1ncnc2c1ncn2[C@@H]1O[C@H](COP(=O)([O-])OP(=O)([O-])OCC(OP(=O)([O-])[O-])C(=O)[O-])[C@@H](O)[C@H]1O
- H2O [water]: CHEBI:15377; formula H2O, charge 0; SMILES O
Right side:
- 3-ADP-glycerate [3-ADP-glycerate(3−)]: CHEBI:57800; formula C13H16N5O13P2, charge -3; SMILES Nc1ncnc2c1ncn2[C@@H]1O[C@H](COP(=O)([O-])OP(=O)([O-])OCC(O)C(=O)[O-])[C@@H](O)[C@H]1O
- phosphate [hydrogenphosphate]: CHEBI:43474; formula HO4P, charge -2; SMILES O=P([O-])([O-])O
Reaction SMILES (left to right): NC1=NC=NC2=C1N=CN2[C@@H]1O[C@H](COP(=O)([O-])OP(=O)([O-])OCC(OP(=O)([O-])[O-])C(=O)[O-])[C@@H](O)[C@H]1O.[H]O[H]>>NC1=NC=NC2=C1/N=C\N2[C@@H]1O[C@H](COP(=O)([O-])OP(=O)([O-])OCC(O)C(=O)[O-])[C@@H](O)[C@H]1O.O=P([O-])([O-])O
Status: approved, chemically balanced.

Literature: PMID:14243760

Enzyme classification: EC 3.1.3.28, ADP-phosphoglycerate phosphatase
Gene Ontology function: GO:0047630 ADP-phosphoglycerate phosphatase activity
Cross-references: MetaCyc ADP-PHOSPHOGLYCERATE-PHOSPHATASE-RXN; KEGG R03969
Rhea entry RHEA:15861.
